14a-Hydroxymethylsteroids (cpd36463) in ModelSEED biochemistry

formula C20H33OR, charge 0; SMILES *C1CC[C@@]2(CO)C3CCC4CCCCC4(C)C3CCC12C

Synonyms: a 14alpha-hydroxymethyl steroid; a 14alpha-hydroxymethylsteroid

MetaCyc 14a-Hydroxymethylsteroids; ChEBI 176901

Formed in:
- O2 + Reduced flavin + 14-alpha-methylsteroids <=> H2O + H+ + Flavin + 14a-Hydroxymethylsteroids (rxn41406)
- O2 + 14-alpha-methylsteroids + reduced [NADPH--hemoprotein reductase] <=> H2O + H+ + 14a-Hydroxymethylsteroids + oxidized [NADPH--hemoprotein reductase] (rxn56454)
- O2 + 2 H+ + 2 Reduced-ferredoxins + 14-alpha-methylsteroids <=> H2O + 2 Oxidized-ferredoxins + 14a-Hydroxymethylsteroids (rxn60582)
Consumed in:
- O2 + Reduced flavin + 14a-Hydroxymethylsteroids <=> 2 H2O + H+ + Flavin + 14a-formylsteroids (rxn46719)
- O2 + 14a-Hydroxymethylsteroids + reduced [NADPH--hemoprotein reductase] <=> 2 H2O + H+ + 14a-formylsteroids + oxidized [NADPH--hemoprotein reductase] (rxn56455)
- O2 + 2 H+ + 2 Reduced-ferredoxins + 14a-Hydroxymethylsteroids <=> 2 H2O + 2 Oxidized-ferredoxins + 14a-formylsteroids (rxn58322)